ZNF581: innate immunity interactions
Curated in InnateDB. Organism: Homo sapiens.

TRIM23 interacts with ZNF581 (physical association). two hybrid, PMID 25416956